Curated chemical-gene interactions, Comparative Toxicogenomics Database
Organism: Lithobates pipiens

The compound results in decreased expression of:
- DIO3 (PMID 20368127)

The compound results in increased expression of mRNA:
- ESR1 (PMID 20368127)

Compound: Atrazine (MeSH D001280)
